Pathway figure: Molecular and signaling pathway implicated in host cell antiviral response
Paper: COVID-19: The Emerging Immunopathological Determinants for Recovery or Death. Tanveer Ahmad, et al. Front Microbiol. 2020;11:588409. PMC7736111, F2
Possible Homo sapiens genes, matched automatically to the figure's text: ACE2, TRIM25, TRAF2, MAVS, TRAF3, TRADD, TBK1, TRAF6, TRAF5, IRF3, IRF7

Caption: Molecular and signaling pathway implicated in host cell antiviral response. (A) After the viral contents are released into the cytoplasm, the viral RNA is recognized by host cell NASs like RIG-I and MDA5. Counter-defense may be provided by the viral proteins, NSP14 and NSP16 to shield the viral RNA from sensing by the NASs. However, if successfully recognized, RIG-I and MDA5 get activated and subsequently activate the centrally placed MAVS located on mitochondria. MAVS acts as a molecular adaptor that further recruits TRAF2/3/5/6. Association of the type of TRAF with MAVS is suggested to determine the type of downstream signaling, i.e., IRF3/7 and/or NF-κB. At the MAVS junction, the association of TRAF5/6 with TRADD, FADD, and RIPK1 activates NF-κB. Whereas, binding of MAVS with STING activates TBK1 and IKKε by interacting with TRAF2/3, which eventually results in the activation of IRF3 and IRF7 (). Activated IRF3, IRF7, and NF-κB translocate to the nucleus and induce the expression of IFN genes. (B) The transcribed IFNs act on the respective IFN receptors (IFNRs) present on the host cells as well as on other innate immune cells, thus signaling in a both autocrine and paracrine manner. Signaling via IFNRs activates the JAK/STAT signaling pathway and subsequently induces the expression of ISGs. These molecular events were recently reviewed (). ISGs transcribed will eventually inhibit viral propagation. However, SARS-CoV and likely SARS-CoV-2 have developed counter-defense mechanisms to interfere at various steps in the NAS signaling pathway. NSP4a inhibits TRIM25, which is required for RIG-I activation. N protein inhibits MDA5, NSP14 inhibits MAVS, ORF9b inhibits RIG-I/MDA5 activation complex, M protein interferes with TANK, IKKε, and TBK1 signaling, and PLpro inhibits various RIG-I, MDA5, and MAVs downstream signaling steps. SARS-CoV-2 proteins acting at various steps in blocking NAS and IFN signaling are shown in the red box. NAS, Nucleic acid sensors; RIG-I, Retinoic acid-inducible gene I; MDA5, melanoma differentiation-associated protein 5; TRAF, TNF receptor-associated factor; STING, ER-associated stimulator of interferon genes; FADD, FAS-associated death domain protein; IRF, Interferon regulatory factor (IRF3/7); TRADD, TNFR1-associated death domain protein; IKKε, IκB kinase-ε; RIPK1, Receptor-interacting protein 1; TANK, TRAF family member-associated NF-kappa-B activator; TBK1, TANK-binding kinase 1; ISG, Interferon stimulatory gene; TRIM25, Tripartite motif-containing protein 25.
